Organism: Nitratidesulfovibrio vulgaris (strain DP4) (Desulfovibrio vulgaris)

Member: Cobyric acid synthase, gene cobQ (Dvul_2161), UniProt A1VFG1
  Function: Catalyzes amidations at positions B, D, E, and G on adenosylcobyrinic A,C-diamide. NH(2) groups are provided by glutamine, and one molecule of ATP is hydrogenolyzed for each amidation.
  Evidence for the pathway: by sequence model

Sub-pathway: adenosylcobalamin from cob(II)yrinate a,c-diamide
Step 7 of 7: Adenosylcobinamide-GDP ribazoletransferase, gene cobS (Dvul_2070), UniProt A1VF70, EC 2.7.8.26
  alpha-ribazole + adenosylcob(III)inamide-GDP = adenosylcob(III)alamin + GMP + H(+) [RHEA:16049]
  alpha-ribazole 5'-phosphate + adenosylcob(III)inamide-GDP = adenosylcob(III)alamin 5'-phosphate + GMP + H(+) [RHEA:23560]
  Cofactors: Mg(2+)
  Location: Cell inner membrane; Multi-pass membrane protein
  Function: Joins adenosylcobinamide-GDP and alpha-ribazole to generate adenosylcobalamin (Ado-cobalamin). Also synthesizes adenosylcobalamin 5'-phosphate from adenosylcobinamide-GDP and alpha-ribazole 5'-phosphate.
  Evidence for the pathway: by sequence model

Pathway: adenosylcobalamin biosynthesis (cofactor biosynthesis) in Nitratidesulfovibrio vulgaris (strain DP4) (Desulfovibrio vulgaris).
